# YvbF/YvaV - Bacillales

Organism: Bacillales
Source: RegPrecise 3
Regulator type: Transcription factor
Regulation mode: repressor
Genomes: Bacillus subtilis subsp. subtilis str. 168 (10 genes); Bacillus licheniformis DSM 13 (5 genes); Bacillus pumilus SAFR-032 (5 genes); Bacillus amyloliquefaciens FZB42 (10 genes)
Most common sites: TAAACTTTTTAATTTACAAAGTTTA, TAAACTTTTTATTTTACAAAGTTCA, TGAACTTTGTAAAATAAAAAGTTTA, TAAAGTTTATAAAATAAAAAGTTTA, TAAACTTTTTATTTTATAAACTTTA, TAAACTTTTTATTTTACAAAGTGTA

Regulated gene orthologs, most conserved first:
- opuCA (Osmotically activated L-carnitine/crotonobetaine/gamma-butyrobetaine/choline-O-sulphate/ectoine/choline ABC transporter, ATP-binding protein OpuCA): 4 of 4 genomes (BSU33830, BLi03651, BPUM_3043, RBAM_031050)
- opuCB (Osmotically activated L-carnitine/crotonobetaine/gamma-butyrobetaine/choline-O-sulphate/ectoine/choline ABC transporter, permease protein OpuCB): 4 of 4 genomes (BSU33820, BLi03650, BPUM_3042, RBAM_031040)
- opuCC (Osmotically activated L-carnitine/crotonobetaine/gamma-butyrobetaine/choline-O-sulphate/ectoine/choline ABC transporter, substrate-binding protein): 4 of 4 genomes (BSU33810, BLi03649, BPUM_3041, RBAM_031030)
- opuCD (Osmotically activated L-carnitine/crotonobetaine/gamma-butyrobetaine/choline-O-sulphate/ectoine/choline ABC transporter, permease protein OpuCD): 4 of 4 genomes (BSU33800, BLi03648, BPUM_3040, RBAM_031020)
- yvaV (Transcriptional regulator of choline transport, MarR family): 4 of 4 genomes (BSU33740, BLi03652, BPUM_3044, RBAM_031060)
- yvbF (Transcriptional regulator of choline transport, MarR family): 2 of 4 genomes (BSU33840, RBAM_031110)
- opuBA (Osmotically activated choline ABC transporter, ATP-binding protein OpuBA): 2 of 4 genomes (BSU33730, RBAM_031050)
- opuBB (Osmotically activated choline ABC transporter, permease protein OpuBB): 2 of 4 genomes (BSU33720, RBAM_031040)
- opuBC (Osmotically activated choline ABC transporter, substrate-binding protein OpuBC): 2 of 4 genomes (BSU33710, RBAM_031030)
- opuBD (Osmotically activated choline ABC transporter, permease protein OpuBB): 2 of 4 genomes (BSU33700, RBAM_031020)

Biological process: Osmotic stress response
Regulator family: MarR
